EC 1.2.3.1, aldehyde oxidase (SABIO-RK enzyme)
Other names: aldehyde:oxygen oxidoreductase; quinoline oxidase
Class: Oxidoreductases > Acting on the aldehyde or oxo group of donors > With oxygen as acceptor

Reactions measured:
- H2O + O2 + Aldehyde <-> H2O2 + Carboxylate
- H2O + O2 + Pyridoxal <-> O2.- + 4-Pyridoxate
- NAD+ + H2O + Gentisate aldehyde <-> NADH + H+ + 2,5-Dihydroxybenzoate
- H2O2 + 2,5-Dihydroxybenzoate <-> H2O + O2 + Gentisate aldehyde
- Methylmalonate + O2.- <-> H2O + O2 + (S)-Methylmalonate semialdehyde
- 2 H2O + 2 O2 + 1-Methylnicotinamide <-> 2 H2O2 + N1-Methyl-2-pyridone-5-carboxamide + N1-Methyl-4-pyridone-5-carboxamide
- H2O + O2 + 5-Hydroxyindoleacetaldehyde <-> O2 + 5-Hydroxyindoleacetate
- H2O + O2 + 4-[[(7S)-7-Hydroxy-6,7-dihydro-5H-cyclopenta[e]pyrimidin-4-yl]amino]benzonitrile <-> H2O2 + Oxidized 4-[[(7S)-7-hydroxy-6,7-dihydro-5H-cyclopenta[e]pyrimidin-4-yl]amino]benzonitrile
- H2O + O2 + Benzaldehyde <-> H2O2 + Benzoate
- H2O + O2 + N-(2-Dimethylaminoethyl)acridine-4-carboxamide <-> H2O2 + N-(2-Dimethylaminoethyl)-9-oxo-10H-acridine-4-carboxamide
- H2O + O2 + 4-[[(7S)-7-Hydroxy-6,7-dihydro-5H-cyclopenta[d]pyrimidin-4-yl]amino]benzonitrile <-> H2O2 + 4-[[(7S)-7-Hydroxy-6,7-dihydro-5H-cyclopenta[d]pyrimidin-2-one-4-yl]amino]benzonitrile
- H2O + 2,6-Dichloroindophenol + Heptanal <-> Heptanoate + Reduced 2,6-dichlorophenolindophenol
- H2O + O2 + 3,4-Dihydroxyphenylacetaldehyde <-> H2O2 + 3,4-Dihydroxybenzoate
- H2O + 2,6-Dichloroindophenol + Indole-3-carboxaldehyde <-> Indole-3-carboxylic acid + Reduced 2,6-dichlorophenolindophenol
- H2O + 2,6-Dichloroindophenol + Indole-3-acetaldehyde <-> 2,6-Dichloroindophenol + Indole-3-acetate
- H2O + 2,6-Dichloroindophenol + Cinnamaldehyde <-> Cinnamic acid + Reduced 2,6-dichlorophenolindophenol
- H2O + 2,6-Dichloroindophenol + Citral <-> 3,7-Dimethylocta-2,6-dienoic acid + Reduced 2,6-dichlorophenolindophenol
- H2O + O2 + 1-Naphthaldehyde <-> H2O2 + 1-Naphthoic acid
- H2O + Benzaldehyde + 2 2,6-Dichloroindophenol <-> Benzoate + 2 Reduced 2,6-dichlorophenolindophenol
- H2O + 2 2,6-Dichloroindophenol + Phthalazine <-> 1(2H)-Phthalazinone + 2 Reduced 2,6-dichlorophenolindophenol
- H2O + O2 + Phenanthridine <-> H2O2 + Phenanthridone
- H2O + 2 2,6-Dichloroindophenol + Chloroquinazolinone <-> 2 Reduced 2,6-dichlorophenolindophenol + 2-Chloroquinazolin-4-ol
- H2O + O2 + 6-Deoxypenciclovir <-> H2O2 + Penciclovir
- H2O + O2 + Famciclovir <-> H2O2 + 6-Oxo-famciclovir
- H2O + O2 + Isovanillin <-> H2O2 + Isovanillic acid
- H2O + O2 + 6-Deoxypenciclovir <-> H2O2 + 8-Oxo-6-deoxypenciclovir